Organism: Homo sapiens
Source: UniProt keyword, keyword

Members (41):
ACSL4, ADA, AK1, ALDOA, AMMECR1, ANK1, ATP11C, BPGM, CD59, CDAN1, CDIN1, CPOX, EPB41, EPB42, G6PD, GATA1, GCLC, GPI, GSR, GSS, HBA2, HBB, HK1, KCNE5, KCNN4, KIF23, KLF1, LPIN2, PGK1, PIEZO1, PKLR, RACGAP1, RHAG, SEC23B, SLC19A1, SLC2A1, SLC4A1, SPTA1, SPTB, TPI1, VPS4A

Category: Hereditary hemolytic anemia